Pathway figure: Human EGCs can sense differences between pathogenic and probiotic bacteria in the gut
Paper: Enteric Glial Cells: A New Frontier in Neurogastroenterology and Clinical Target for Inflammatory Bowel Diseases. Fernando Ochoa-Cortes, et al. Inflamm Bowel Dis. 2016 Feb;22(2):433-449. PMC4718179, F1

Caption: Human EGCs can sense differences between pathogenic and probiotic bacteria in the gut. Pathogenic AIEC activate hEGC and induce cFos and MHC II. AIECs cause activation of the TLR/s100B-RAGE dependent iNOS-NO signaling pathway in hEGC. S100B release from hEGC is induced by pathogenic bacteria or by bacterial products (e.g., lipopolysaccharides). EGCs can discriminate between pathogenic and probiotic (beneficial) bacteria (e.g., Lactobacillus paracasei F19) in their recognition and activation of TLR. AIEC induce S100B overexpression/release and NO release from hEGC. NO release depends on TLR/S100B signaling. Once released, S100B interacts with RAGE, which is expressed on the surface of hEGC. As proposed by various studies, the S100B/RAGE complex may be internalized and interact, directly or not, with MyD88, a downstream mediator of the TLR signaling pathway, thus inducing iNOS expression and NO release, through induction and translocation of the nuclear factor NF-κB in hEGCs. NF-κB also induces S100B synthesis and release that sustains NO signaling. A common pathway linking S100B, RAGE, and MyD88 is suggested to be involved. Overall, enteroglial-derived S100B protein integrates bacterial product(s) signaling through TLRs and the RAGE-iNOS-NO signaling pathways in the reactive hEGC phenotype (described in detail by Turco et al). EGCs possess the molecular mechanisms and TLR signaling to be able to potentially trigger innate immune responses in the gut.
